Pathway figure: Species and metabolic evolution model of Araliaceae
Paper: Deletion and tandem duplications of biosynthetic genes drive the diversity of triterpenoids in Aralia elata. Yu Wang, et al. Nat Commun. 2022;13:2224. PMC9038795, F8

Caption: a Schematic diagram of divergence times in Apiales. The black points indicate the divergence-time nodes. b The pink and blue boxes represent the metabolites of Panax and A. elata, respectively. Genes involved in the alaroside biosynthetic pathway. The black arrow shows the cyclization of 2,3-oxidosqualene to β-amyrin catalyzed by BAS, the purple arrow shows the hydroxylation at the corresponding site catalyzed by P450, the blue arrow shows the glucuronosylation at the corresponding site by CSL, and the green arrows show the glycosylation reactions by the corresponding UGTs. The blank arrows indicate the pseudogenes in the tandem repeat that are not involved in the alaroside biosynthetic pathway. The compounds in dashed boxes represent the specific triterpenoids in Panax and A. elata. TTs tetracyclic triterpenoids, PTs pentacyclic triterpenoids.
